Curated chemical-gene interactions, Comparative Toxicogenomics Database
Organism: Homo sapiens

Effects on cell and tissue processes:
- the compound results in decreased cell population proliferation, in HL-60 Cells (PMID 25130544)
- Copper inhibits the reaction [the compound results in decreased cell population proliferation], in HL-60 Cells (PMID 25130544)

Compound: 2-formylpyridine thiosemicarbazone (MeSH C013996)
